Pathway figure: CRY2–COP1–HY5–BBX7/8 module regulates blue light-dependent cold acclimation in Arabidopsis
Paper: The CRY2–COP1–HY5–BBX7/8 module regulates blue light-dependent cold acclimation in Arabidopsis. Youping Li, et al. Plant Cell. 2021 Nov;33(11):3555-3573. PMC8566302, F9
Possible Homo sapiens genes, matched automatically to the figure's text: CRY2, COP1, CCR1

Caption: A working model for the CRY2–COP–HY5–BBX7/8-CORs cold signaling pathway. Under cold stress, phosphorylated CRY2 (induced by blue light) is stabilized and interacts with COP1 to compete with HY5, thereby inhibiting the degradation of HY5. BBX7 and BBX8 function as direct HY5 targets to positively regulate freezing tolerance by modulating the expression of a set of COR genes, including anthocyanin biosynthetic genes, mainly independently of the CBF pathway.
